Ortholog: centrosomal protein CEP44
KEGG ortholog K16761
Symbol: CEP44

Functional classification:
  KEGG Orthology (KO) > Brite Hierarchies > Protein families: genetic information processing > Chromosome and associated proteins
  Chromosome and associated proteins > Eukaryotic type > Centrosome formation proteins > Other centrosome associated proteins

Genes in model organisms:
  Homo sapiens (human): CEP44
  Mus musculus (house mouse): Cep44
  Rattus norvegicus (rat): Cep44
  Danio rerio (zebrafish): cep44

References:
  Jakobsen L et al. Novel asymmetrically localizing components of human centrosomes identified by complementary proteomics methods. EMBO J 30:1520-35 (2011) doi:10.1038/emboj.2011.63
